Left side:
- an L-amino acid tripeptide [tripeptide zwitterion] (outside): CHEBI:155837; formula C6H8N3O4R3, charge 0; SMILES *[C@H]([NH3+])C(=O)N[C@@H](*)C(=O)N[C@@H](*)C(=O)[O-]
- H(+) [hydron] (outside): CHEBI:15378; formula H, charge 1; SMILES [H+]
Right side:
- an L-amino acid tripeptide [tripeptide zwitterion] (inside): CHEBI:155837; formula C6H8N3O4R3, charge 0; SMILES *[C@H]([NH3+])C(=O)N[C@@H](*)C(=O)N[C@@H](*)C(=O)[O-]
- H(+) [hydron] (inside): CHEBI:15378; formula H, charge 1; SMILES [H+]
Reaction SMILES (left to right): *[C@H]([NH3+])C(=O)N[C@@H](*)C(=O)N[C@@H](*)C(=O)[O-].[H+]>>*[C@H]([NH3+])C(=O)N[C@@H](*)C(=O)N[C@@H](*)C(=O)[O-].[H+]
Status: approved, transport across a membrane, chemically balanced.

Enzymes curated in Swiss-Prot (8 proteins, 6 organisms):
- Candidozyma auris (Yeast) (Candida auris): PTR_C, Peptide transporter PTR_C (A0A2H0ZCS5; physiological direction left-to-right; experimental; PMID:35648145); PTR_A, Peptide transporter PTR_A (A0A2H0ZJA8; physiological direction left-to-right; experimental; PMID:35648145); PTR_B, Peptide transporter PTR_B (A0A2H0ZNJ6; physiological direction left-to-right; experimental; PMID:35648145)
- Homo sapiens (Human): SLC15A1, Solute carrier family 15 member 1 (P46059; physiological direction left-to-right; experimental; PMID:7896779, PMID:9835627)
- Oryctolagus cuniculus (Rabbit): SLC15A1, Solute carrier family 15 member 1 (P36836; physiological direction left-to-right; experimental; PMID:8139693)
- Canis lupus familiaris (Dog) (Canis familiaris): SLC15A1, Solute carrier family 15 member 1 (Q8WMX5; physiological direction left-to-right; by similarity)
- Mus musculus (Mouse): Slc15a1, Solute carrier family 15 member 1 (Q9JIP7; physiological direction left-to-right; by similarity)
- Rattus norvegicus (Rat): Slc15a1, Solute carrier family 15 member 1 (P51574; physiological direction left-to-right; by similarity)

Literature: PMID:7896779

These participants make up RHEA:64400: an L-amino acid tripeptide(out) + H(+)(out) = an L-amino acid tripeptide(in) + H(+)(in)
General form of 5 reaction(s):
- L-alanyl-L-prolylglycine(out) + H(+)(out) = L-alanyl-L-prolylglycine(in) + H(+)(in) (RHEA:64432)
- glycylglycyl-L-isoleucine(out) + H(+)(out) = glycylglycyl-L-isoleucine(in) + H(+)(in) (RHEA:64436)
- glycylglycyl-L-proline(out) + H(+)(out) = glycylglycyl-L-proline(in) + H(+)(in) (RHEA:64440)
- L-methionyl-L-phenylalanyl-L-methionine(out) + H(+)(out) = L-methionyl-L-phenylalanyl-L-methionine(in) + H(+)(in) (RHEA:71719)
- L-alanyl-L-leucyl-L-alanine(out) + H(+)(out) = L-alanyl-L-leucyl-L-alanine(in) + H(+)(in) (RHEA:71723)
